Pentose phosphate pathway in Clostridium kluyveri (strain NBRC 12016)

Class: Carbohydrate degradation

Sub-pathway: D-glyceraldehyde 3-phosphate and beta-D-fructose 6-phosphate from D-ribose 5-phosphate and D-xylulose 5-phosphate (non-oxidative stage)
Step 2 of 3: Transaldolase, gene tal (CKR_0902), UniProt B9E0C8, EC 2.2.1.2
  D-sedoheptulose 7-phosphate + D-glyceraldehyde 3-phosphate = D-erythrose 4-phosphate + beta-D-fructose 6-phosphate [RHEA:17053]
  Location: Cytoplasm
  Function: Transaldolase involved in the non-oxidative phase in the pentose phosphate pathway. Catalyzes the reversible conversion of sedoheptulose-7-phosphate and D-glyceraldehyde 3-phosphate into erythrose-4-phosphate and beta-D-fructose 6-phosphate. Transaldolase is important for the balance of metabolites in the pentose-phosphate pathway.
  Evidence for the pathway: by sequence model
